50S ribosomal protein L13 (rplM, PA4433)

Organism: Pseudomonas aeruginosa PAO1
Location: Cytoplasmic
General function: translation
Specific function: structural constituent of ribosome